MNXR205426: reaction in the MetaNetX namespace

Reaction: (S)-carnitine [side 1] + Timnodonyl carnitine [side 2] = (S)-carnitine [side 2] + Timnodonyl carnitine [side 1]
Mass and charge balanced. Transport between compartments.
Compounds:
- (S)-carnitine (MNXM1105736; chebi:11060), C7H15NO3, charge 0, SMILES C[N+](C)(C)C[C@@H](O)CC(=O)[O-]
- Timnodonyl carnitine (MNXM1560778; vmhM:tmndnccrn), C27H43NO4, charge 0, SMILES CC/C=C\C/C=C\C/C=C\C/C=C\C/C=C\CCCC(=O)O[C@H](CC(=O)[O-])C[N+](C)(C)C

The same reaction in each source database:
- VMH HMR_2722: L-Carnitine [mitochondrion] + Timnodonyl carnitine [cytosol] => L-Carnitine [cytosol] + Timnodonyl carnitine [mitochondrion]
- VMH HMR_2865: L-Carnitine [endoplasmic reticulum] + Timnodonyl carnitine [cytosol] => L-Carnitine [cytosol] + Timnodonyl carnitine [endoplasmic reticulum]
